EC 3.4.22.1: cathepsin B (BRENDA) (part 14 of 17)
Reaction: Hydrolysis of proteins with broad specificity for peptide bonds. Preferentially cleaves -Arg-Arg-/- bonds in small molecule substrates (thus differing from cathepsin L). In addition to being an endopeptidase, shows peptidyl-dipeptidase activity, liberating C-terminal dipeptides

Protein in Oryctolagus cuniculus: studied in [Maciewicz 1988, Okitani 1988, Erikson-Viitanen 1985, Ogino 1974, Matsuishi 2003]
Natural substrates and products in Oryctolagus cuniculus: Collagen + H2O -> ? [Maciewicz 1988]; Proteins + H2O -> ? [Maciewicz 1988, Okitani 1988, Erikson-Viitanen 1985, Ogino 1974]
Substrates and products in Oryctolagus cuniculus: azocasein + H2O -> fragments of azocasein [Maciewicz 1988]; benzoyl-Phe-Val-Arg-4-methylcoumarin-7-amide + H2O -> benzoyl-Phe-Val-Arg + 7-amino-4-methylcoumarin [Maciewicz 1988]; benzyloxycarbonyl-Arg-Arg-4-methylcoumarin 7-amide + H2O -> benzyloxycarbonyl-Arg-Arg + 7-amino-4-methylcoumarin [Maciewicz 1988]; benzyloxycarbonyl-Phe-Arg-4-methylcoumarin-7-amide -> benzyloxycarbonyl-Phe-Arg + 7-amino-4-methylcoumarin [Maciewicz 1988]; Collagen + H2O -> Hydrolyzed collagen [Maciewicz 1988]; gelatin + H2O -> hydrolyzed gelatine [Maciewicz 1988]; benzoyl-DL-Arg-beta-naphthylamide + H2O -> benzoyl-DL-Arg + beta-naphthylamine [Okitani 1988, Erikson-Viitanen 1985, Ogino 1974]; amino acid-beta-naphthylamides + H2O -> amino acid + beta-naphthylamine [Erikson-Viitanen 1985]; carbobenzoxy-Gly-Gly-Arg-naphthylamide + H2O -> ? + naphthylamine [Erikson-Viitanen 1985]; benzoyl-DL-argininamide + H2O -> benzoyl-DL-arginine + NH3 [Ogino 1974]
Activators (+) in Oryctolagus cuniculus: cysteine (activates) [Maciewicz 1988, Okitani 1988]; thiol compounds [Maciewicz 1988]; 2-mercaptoethanol (activates) [Okitani 1988]; dithiothreitol (activates) [Okitani 1988]; thiol compounds (required for full activity) [Okitani 1988]
Inhibitors (-) in Oryctolagus cuniculus: cystatin (poor inhibitor, 51% inhibition at 100 nM) [Maciewicz 1988]; antipain [Okitani 1988]; Hg2+ [Okitani 1988]; iodoacetic acid [Okitani 1988]; L-tosylphenylalanylchloromethane [Okitani 1988]; leupeptin [Okitani 1988]; N-p-tosylphenyl-L-lysine-chloromethane [Okitani 1988]; CPI-H (peptide inhibitor of 13 kDa from rabbit skeletal muscle, noncompetitive) [Matsuishi 2003]; CPI-L (peptide inhibitor of 23 kDa from rabbit skeletal muscle, noncompetitive) [Matsuishi 2003]
Ki in Oryctolagus cuniculus: 0.000072 mM for CPI-H (pH 6.2, 30°C) [Matsuishi 2003]; 0.00011 mM for CPI-L (pH 6.2, 30°C) [Matsuishi 2003]
kcat in Oryctolagus cuniculus: 0.000000001 s-1 for azocasein [Maciewicz 1988]; 0.00000000817 s-1 for gelatin [Maciewicz 1988]; 0.000625 s-1 for Collagen [Maciewicz 1988]; 3.45 s-1 for benzyloxycarbonyl-Arg-Arg-4-methylcoumaryl-7-amide [Maciewicz 1988]; 7.67 s-1 for benzyloxycarbonyl-Phe-Arg-4-methylcoumaryl-7-amide [Maciewicz 1988]; 8.12 s-1 for benzoyl-Phe-Val-Arg-4-methylcoumaryl-7-amide [Maciewicz 1988]
Specific activity in Oryctolagus cuniculus: 0.809 µmol/min/mg (benzoyl-Arg-beta-naphthylamide as substrate) [Erikson-Viitanen 1985]
Localisation in Oryctolagus cuniculus: lysosome [Erikson-Viitanen 1985, Ogino 1974]
Source tissue in Oryctolagus cuniculus: spleen [Maciewicz 1988]; muscle [Okitani 1988]; liver [Erikson-Viitanen 1985, Ogino 1974]; muscle (skeletal muscle) [Matsuishi 2003]
Post-translational modification in Oryctolagus cuniculus: side-chain modification (glycoprotein) [Erikson-Viitanen 1985]
Subunits in Oryctolagus cuniculus: monomer (1 * 27000, gel filtration, SDS-PAGE) [Okitani 1988]
Molecular weight in Oryctolagus cuniculus: 25250 Da (gel filtration) [Maciewicz 1988]; 27000 Da (gel filtration, SDS-PAGE) [Okitani 1988]; 28800 Da (gel filtration) [Erikson-Viitanen 1985]; 24000 Da (gel filtration) [Ogino 1974]
pH optimum in Oryctolagus cuniculus: 6.5 [Okitani 1988]; 6.2 [Ogino 1974]
pH stability in Oryctolagus cuniculus: 4.5-5.5 (stable) [Okitani 1988]
Thermal stability in Oryctolagus cuniculus: 40 °C (stable up to) [Okitani 1988]
Stability in Oryctolagus cuniculus: tetrathionate stabilizes [Okitani 1988]
Storage in Oryctolagus cuniculus: 4°C, sodium acetate buffer, pH 5.0, several months, stable [Maciewicz 1988]
Organic solvents in Oryctolagus cuniculus: dimethylsulfoxide (inhibits) [Ogino 1974]

Protein in Bubalus bubalis: buffalo [Fazili 1986]; studied in [Ahmad 1989, Ahmad 1990, Lamsal 1997, Salahuddin 1996]
Natural substrates and products in Bubalus bubalis: Proteins + H2O -> ? (turnover of intracellular proteins) [Fazili 1986, Ahmad 1989, Ahmad 1990]; Proteins + H2O -> ? [Lamsal 1997, Salahuddin 1996]
Substrates and products in Bubalus bubalis: benzoyl-DL-Arg-beta-naphthylamide + H2O -> benzoyl-DL-Arg + beta-naphthylamine [Fazili 1986, Ahmad 1989, Ahmad 1990, Lamsal 1997, Salahuddin 1996]; benzoyl-DL-Arg-p-nitroanilide + H2O -> benzoyl-DL-Arg + p-nitroaniline [Fazili 1986, Lamsal 1997, Salahuddin 1996]; denatured hemoglobin + H2O -> hydrolyzed denatured hemoglobin [Fazili 1986, Salahuddin 1996]; Bovine serum albumin + H2O -> Hydrolyzed bovine serum albumin [Ahmad 1990, Lamsal 1997]; casein + H2O -> hydrolyzed casein [Ahmad 1990, Lamsal 1997]; benzyloxycarbonyl-Arg-Arg-4-methylcoumarin 7-amide + H2O -> benzyloxycarbonyl-Arg-Arg + 7-amino-4-methylcoumarin [Lamsal 1997]; benzyloxycarbonyl-Phe-Arg-4-methylcoumarin-7-amide -> benzyloxycarbonyl-Phe-Arg + 7-amino-4-methylcoumarin [Lamsal 1997]; Hemoglobin + H2O -> Hydrolyzed hemoglobin (from goat and from buffalo) [Lamsal 1997]; Aldolase + H2O -> Hydrolyzed aldolase [Salahuddin 1996]
Activators (+) in Bubalus bubalis: cysteine (activates) [Fazili 1986, Ahmad 1989, Lamsal 1997]; dithiothreitol (activates) [Fazili 1986, Ahmad 1989, Lamsal 1997]; EDTA (activates) [Fazili 1986]; thiol compounds (required for full activity) [Fazili 1986, Ahmad 1989]; 2-mercaptoethanol (activates) [Ahmad 1989, Lamsal 1997]; glutathione (activates) [Ahmad 1989]; thioglycerol (activates) [Ahmad 1989]; cysteamine (activates) [Lamsal 1997]
Inhibitors (-) in Bubalus bubalis: antipain [Ahmad 1989, Lamsal 1997]; leupeptin [Ahmad 1989, Lamsal 1997, Salahuddin 1996]; Urea (inactivated at 3 M) [Salahuddin 1996]
KM in Bubalus bubalis: 1.82 mM for benzoyl-DL-Arg-beta-naphthylamide [Fazili 1986]; 0.93 mM for benzoyl-DL-Arg-beta-naphthylamide [Ahmad 1990]; 0.00143-0.00217 mM for hemoglobin [Lamsal 1997]; 0.09 mM for benzyloxycarbonyl-Phe-Arg-4-methylcoumaryl-7-amide [Lamsal 1997]; 0.17 mM for benzyloxycarbonyl-Arg-Arg-4-methylcoumaryl-7-amide [Lamsal 1997]; 2.08 mM for benzoyl-DL-Arg-p-nitroanilide [Lamsal 1997]; 3.3 mM for benzoyl-DL-Arg-beta-naphthylamide [Lamsal 1997]; 1 mM for benzoyl-DL-Arg-p-nitroanilide [Salahuddin 1996]; 2 mM for benzoyl-DL-Arg-beta-naphthylamide [Salahuddin 1996]
Specific activity in Bubalus bubalis: 0.71 µmol/min/mg (benzoyl-DL-Arg-beta-naphthylamide as substrate) [Fazili 1986]; 0.385 µmol/min/mg (benzoyl-DL-Arg-beta-naphthylamide as substrate) [Lamsal 1997]; 0.851 µmol/min/mg (benzyloxycarbonyl-Arg-Arg-4-methylcoumaryl-7-amide as substrate) [Lamsal 1997]; 1.538 µmol/min/mg (benzyloxycarbonyl-Phe-Arg-4-methylcoumaryl-7-amide as substrate) [Lamsal 1997]; 0.057 µmol/min/mg (benzoyl-DL-Arg-p-nitroanilide as substrate) [Salahuddin 1996]
Source tissue in Bubalus bubalis: liver [Fazili 1986, Salahuddin 1996]; spleen [Ahmad 1989, Ahmad 1990]
Post-translational modification in Bubalus bubalis: side-chain modification (glycoprotein) [Ahmad 1990, Lamsal 1997]; side-chain modification (7% carbohydrate) [Ahmad 1990]; side-chain modification (3.6% carbohydrate) [Lamsal 1997]
Molecular weight in Bubalus bubalis: 27300-28300 Da (gel filtration, SDS-PAGE) [Fazili 1986]; 23000-25000 Da (gel filtration, SDS-PAGE) [Ahmad 1989]; 25500-27000 Da (gel filtration, SDS-PAGE) [Lamsal 1997]; 27000-27800 Da (gel filtration, SDS-PAGE) [Salahuddin 1996]
pH optimum in Bubalus bubalis: 6.5 [Fazili 1986]; 6.8 [Lamsal 1997]; 4.1 (hemoglobin or ovalbumin as substrate) [Salahuddin 1996]; 5 (aldolase) [Salahuddin 1996]; 6 (benzoyl-DL-Arg-beta-naphthylamide as substrate) [Salahuddin 1996]
Temperature optimum in Bubalus bubalis: 40 °C [Lamsal 1997]

Protein in Clonorchis sinensis: A1YLF1, A1YLF2, A3R0V6, B0L0Y4 [Chen 2014]; A1YLF1, A1YLF2, B0L0Y4 [Chen 2015]
Substrates and products in Clonorchis sinensis: benzyloxycarbonyl-Arg-Arg-7-amido-4-methylcoumarin + H2O -> benzyloxycarbonyl-Arg-Arg + 7-amino-4-methylcoumarin [Chen 2015]; benzyloxycarbonyl-Phe-Arg-7-amido-4-methylcoumarin + H2O -> benzyloxycarbonyl-Phe-Arg + 7-amino-4-methylcoumarin (low activity with cathepsin B3 and B2, higher activity with cathepsin B1 and B4) [Chen 2015]; human fibronectin + H2O -> ? [Chen 2015]; human hemoglobin + H2O -> ? [Chen 2015]; human IgG + H2O -> ? [Chen 2015]; human serum albumin + H2O -> ? [Chen 2015]
Inhibitors (-) in Clonorchis sinensis: AEBSF (0.2 mM, partial inhibition; 0.2 mM, partial inhibition; 0.2 mM, partial inhibition; 0.2 mM, partial inhibition) [Chen 2015]; Ca-074 methyl ester (0.001 mM, complete inhibition; 0.001 mM, complete inhibition; 0.001 mM, complete inhibition; 0.001 mM, complete inhibition) [Chen 2015]; E-64 (0.02 mM, complete inhibition; 0.02 mM, complete inhibition; 0.02 mM, complete inhibition; 0.02 mM, complete inhibition) [Chen 2015]; iodoacetic acid (0.01 mM, partial inhibition; 0.01 mM, partial inhibition; 0.01 mM, partial inhibition; 0.01 mM, partial inhibition) [Chen 2015]; PMSF (2 mM, partial inhibition; 2 mM, partial inhibition; 2 mM, partial inhibition; 2 mM, partial inhibition) [Chen 2015]; TPCK (0.2 mM, partial inhibition; 0.2 mM, partial inhibition; 0.2 mM, partial inhibition; 0.2 mM, partial inhibition) [Chen 2015]
Function in Clonorchis sinensis: physiological function (CsCBs are immune triggers during Clonorchis sinensis infection) [Chen 2014]; secreted cathepsin Bs are involved in the pathogenesis of clonorchiasis [Chen 2015]
Expression in Clonorchis sinensis: up-regulated (highest expression in adult worm) [Chen 2014]; up-regulated (highest expression in metacercaria) [Chen 2014]
Source tissue in Clonorchis sinensis: adult (adult worm used) [Chen 2014]; egg [Chen 2014]; juvenile [Chen 2014]; metacercaria [Chen 2014]; excretory canal cell (in metacercaria and cercaria, four cathepsin Bs can be detected in the excretory vesicle and oral sucker) [Chen 2015]; gastrointestinal tract (in adult worm, four cathepsin Bs can be specifically observed in the intestinal tract) [Chen 2015]; oral sucker (in metacercaria and cercaria, four cathepsin Bs can be detected in the excretory vesicle and oral sucker) [Chen 2015]
Molecular weight in Clonorchis sinensis: 38000 Da (calculated from cDNA) [Chen 2014]
pH optimum in Clonorchis sinensis: 4.5-6 (substrate: benzyloxycarbonyl-Phe-Arg-7-amido-4-methylcoumarin, cathepsin B4) [Chen 2015]; 5 (substrate: benzyloxycarbonyl-Phe-Arg-7-amido-4-methylcoumarin, cathepsin B1) [Chen 2015]; 5.5 (substrate: benzyloxycarbonyl-Phe-Arg-7-amido-4-methylcoumarin, cathepsin B2) [Chen 2015]; 5.5 (substrate: benzyloxycarbonyl-Phe-Arg-7-amido-4-methylcoumarin, cathepsin B3) [Chen 2015]
pH range in Clonorchis sinensis: 4-6.5 (pH 4.0: about 50% of maximal activity, pH 6.0: about 70% of maximal activity, substrate: benzyloxycarbonyl-Phe-Arg-7-amido-4-methylcoumarin, cathepsin B2) [Chen 2015]; 4-6.5 (pH 4.0: about 55% of maximal activity, pH 6.0: about 80% of maximal activity, substrate: benzyloxycarbonyl-Phe-Arg-7-amido-4-methylcoumarin, cathepsin B3) [Chen 2015]; 4-6.5 (pH 4.0: about 60% of maximal activity, pH 6.0: about 50% of maximal activity, substrate: benzyloxycarbonyl-Phe-Arg-7-amido-4-methylcoumarin, cathepsin B4) [Chen 2015]; 4-6.5 (pH 4.0: about 70% of maximal activity, pH 6.0: about 80% of maximal activity, substrate: benzyloxycarbonyl-Phe-Arg-7-amido-4-methylcoumarin, cathepsin B1) [Chen 2015]
Temperature optimum in Clonorchis sinensis: 37 °C (substrate: benzyloxycarbonyl-Phe-Arg-7-amido-4-methylcoumarin, cathepsin B2) [Chen 2015]; 37-42 °C (substrate: benzyloxycarbonyl-Phe-Arg-7-amido-4-methylcoumarin, cathepsin B3) [Chen 2015]; 42 °C (substrate: benzyloxycarbonyl-Phe-Arg-7-amido-4-methylcoumarin, cathepsin B1) [Chen 2015]; 42 °C (substrate: benzyloxycarbonyl-Phe-Arg-7-amido-4-methylcoumarin, cathepsin B4) [Chen 2015]
Cloning in Clonorchis sinensis: expressed as a His-tagged fusion protein in Escherichia coli. Recombinant CsCBs induces high IgG titers in rats, indicating high immunogenicity of CsCB family [Chen 2014]; expression in Pichia pastoris [Chen 2015]
Purification in Clonorchis sinensis: using affinity chromatography [Chen 2014]
Names used in Clonorchis sinensis: cathepsin B [Chen 2014]; CsCB1 [Chen 2014, Chen 2015]; CsCB2 [Chen 2014, Chen 2015]; CsCB3 [Chen 2014, Chen 2015]; CsCB4 [Chen 2014, Chen 2015]

Protein in Apostichopus japonicus: studied in [Sun 2011]; A0A1S5RQP9 [Chen 2017]
Substrates and products in Apostichopus japonicus: N-benzyloxycarbonyl-L-Arg-L-Arg-7-amido-4-methylcoumarin + H2O -> N-benzyloxycarbonyl-L-Arg-L-Arg + 7-amino-4-methylcoumarin [Sun 2011]; N-carbobenzoxy-L-Phe-L-Arg-7-amido-4-methylcoumarin + H2O -> N-carbobenzoxy-L-Phe-L-Arg + 7-amino-4-methylcoumarin [Sun 2011]
Metals and ions in Apostichopus japonicus: Ca2+ (a slight increase of activity (4.2%) is induced by 1 mM Ca2+) [Sun 2011]; Mg2+ (a slight increase of activity (3.3%) is induced by 1 mM Mg2+) [Sun 2011]
Inhibitors (-) in Apostichopus japonicus: 1,10-phenanthroline (77.3% residual activity at 1 mM) [Sun 2011]; antipain (complete inhibition at 1 mM) [Sun 2011]; Cu2+ (32% residual activity at 1 mM) [Sun 2011]; E-64 (complete inhibition at 1 mM) [Sun 2011]; Fe2+ (79.9% residual activity at 1 mM) [Sun 2011]; Fe3+ (82.3% residual activity at 1 mM) [Sun 2011]; iodoacetic acid (complete inhibition at 1 mM) [Sun 2011]; leupeptin (42.5% residual activity at 0.1 mM) [Sun 2011]; Mn2+ (85.4% residual activity at 1 mM) [Sun 2011]; not inhibited by dithiothreitol, L-cysteine, EDTA, and EGTA [Sun 2011]; Ni2+ (26.7% residual activity at 1 mM) [Sun 2011]; phenylmethylsulfonyl fluoride (62.8% residual activity at 1 mM) [Sun 2011]; Soybean trypsin inhibitor (51.2% residual activity at 0.1 g/l) [Sun 2011]; Zn2+ (14.7% residual activity at 1 mM) [Sun 2011]
Specific activity in Apostichopus japonicus: 1.19 µmol/min/mg (crude extract, at pH 5.5 and 45°C) [Sun 2011]; 96.7 µmol/min/mg (after 81.26fold purification, at pH 5.5 and 45°C) [Sun 2011]
Function in Apostichopus japonicus: malfunction (silencing of cathepsin B significantly depresses coelomocytes apoptosis rate by 0.16fold) [Chen 2017]; physiological function (the enzyme is an important immune factor) [Chen 2017]
Expression in Apostichopus japonicus: up-regulated (Vibrio splendidus challenged sea cucumber and LPS-exposed coelomocytes can both significantly boost the expression of cathepsin B) [Chen 2017]
Localisation in Apostichopus japonicus: lysosome [Chen 2017]
Source tissue in Apostichopus japonicus: gut [Sun 2011]; intestine (high activity) [Chen 2017]; muscle (low activity) [Chen 2017]; respiratory system (intermediate activity) [Chen 2017]; tentacle (low activity) [Chen 2017]
Subunits in Apostichopus japonicus: heterodimer (1 * 26000 + 1 * 23000, SDS-PAGE) [Sun 2011]; x * 36000, SDS-PAGE [Chen 2017]; x * 36800, calculated from sequence [Chen 2017]
Molecular weight in Apostichopus japonicus: 23000 Da (1 * 26000 + 1 * 23000, SDS-PAGE) [Sun 2011]; 26000 Da (1 * 26000 + 1 * 23000, SDS-PAGE) [Sun 2011]; 36800 Da (calculated from sequence) [Chen 2017]
pH optimum in Apostichopus japonicus: 5.5 [Sun 2011]
pH range in Apostichopus japonicus: 4.5-6 (the protease activity is stable in the acidic range between pH 4.5 and 6.0, and declines above pH 6.5 rapidly. At pH 6.5, more than 60% of the enzyme activity is lost) [Sun 2011]
Temperature optimum in Apostichopus japonicus: 45 °C [Sun 2011]
pI in Apostichopus japonicus: 5.8 (calculated from sequence) [Chen 2017]
Thermal stability in Apostichopus japonicus: 50 °C (about 80% activity after 10 min at 45°C, the enzyme activity remains stable for 20 min at 45°C, and decreases with the incubation time extending to 70 min, with a 50% activity loss) [Sun 2011]
Purification in Apostichopus japonicus: ammonium sulfate fractionation, DEAE Sepharose CL-6B column chromatography, Sephadex G-75 gel filtration, and TSK-Gel 3000 SWxl gel filtration [Sun 2011]
Names used in Apostichopus japonicus: CTSB [Chen 2017]

Protein in Trichobilharzia regenti: cb1.6 (Q4VRW4), cb1.5 (Q4VRW5), cb1.4 (Q4VRW6), cb1.3 (Q4VRW7), cb1.2 (Q4VRW8), cb1.1 (Q4VRW9) [Dvorak 2005]
Substrates and products in Trichobilharzia regenti: benzyloxycarbonyl-phenylalanyl-arginine-7-amido-4-methylcoumarin + H2O -> Z-Phe-Arg + 7-amino-4-methylcoumarin (2 mM DTT, pH 3.0-8.0, 0.3 M NaCl, room temperature, activity at pH 5.0 is 80fold greater than with Arg-Arg) [Dvorak 2005]; no degradation of hemoglobin [Dvorak 2005]; this isoform encodes an inactive enzyme [Dvorak 2005]; myelin basic protein + H2O -> ? [Dvorak 2005]; Z-Arg-Arg-7-amido-4-methylcoumarin + H2O -> Z-Arg-Arg + 7-amino-4-methylcoumarin (2 mM DTT, pH 3.0-8.0, 0.3 M NaCl, room temperature) [Dvorak 2005]; Z-Arg-Arg-7-amido-4-methylcoumarin + H2O -> Z-Arg-Arg + 7-amino-4-methylcoumarin (2 mM DTT, pH 3.0-8.0, 0.3 M NaCl, room temperature, least preferred substrate) [Dvorak 2005]; Z-Arg-Arg-7-amido-4-methylcoumarin + H2O -> Z-Arg-Arg + 7-amino-4-methylcoumarin (2 mM DTT, pH 3.0-8.0, 0.3 M NaCl, room temperature, negligible hydrolysis) [Dvorak 2005]; Z-Arg-Leu-7-amido-4-methylcoumarin + H2O -> Z-Arg-Leu + 7-amino-4-methylcoumarin (2 mM DTT, pH 3.0-8.0, 0.3 M NaCl, room temperature) [Dvorak 2005]; Z-Arg-Leu-7-amido-4-methylcoumarin + H2O -> Z-Arg-Leu + 7-amino-4-methylcoumarin (2 mM DTT, pH 3.0-8.0, 0.3 M NaCl, room temperature, less than 25% hydrolysis compared to Z-Arg-Val-7-amido-4-methylcoumarin) [Dvorak 2005]; Z-Arg-Phe-7-amido-4-methylcoumarin + H2O -> Z-Arg-Phe + 7-amino-4-methylcoumarin (2 mM DTT, pH 3.0-8.0, 0.3 M NaCl, room temperature) [Dvorak 2005]; Z-Arg-Phe-7-amido-4-methylcoumarin + H2O -> Z-Arg-Phe + 7-amino-4-methylcoumarin (2 mM DTT, pH 3.0-8.0, 0.3 M NaCl, room temperature, less than 25% hydrolysis compared to Z-Arg-Val-7-amido-4-methylcoumarin) [Dvorak 2005]; Z-Arg-Val-7-amido-4-methylcoumarin + H2O -> Z-Arg-Val + 7-amino-4-methylcoumarin (2 mM DTT, pH 3.0-8.0, 0.3 M NaCl, room temperature, preferred substrate) [Dvorak 2005]
Activators (+) in Trichobilharzia regenti: asparaginyl endopeptidase from Schistosoma mansoni [Dvorak 2005]
Inhibitors (-) in Trichobilharzia regenti: DCG-04 [Dvorak 2005]; N-(L-3-trans-propylcarbamoyloxirane-2-carbonyl)-L-isoleucyl-L-proline (CA-074; CA-074; CA-074; CA-074) [Dvorak 2005]; trans-epoxysuccinyl-L-leucyl-amido(4-guanidino)butane (E-64; E-64; E-64) [Dvorak 2005]; trans-epoxysuccinyl-L-leucyl-smido(4-guanidino)butane (E-64) [Dvorak 2005]
Subunits in Trichobilharzia regenti: x * 33000, SDS-PAGE [Dvorak 2005]
Molecular weight in Trichobilharzia regenti: 28500 Da (mature protein, calculated from amino acid sequence) [Dvorak 2005]; 33000 Da (x * 33000, SDS-PAGE) [Dvorak 2005]; 36500 Da (zymogen protein, calculated from amino acid sequence) [Dvorak 2005]; 38700 Da (full length protein, calculated from amino acid sequence) [Dvorak 2005]
pH optimum in Trichobilharzia regenti: 4.5-6.5 (with Z-Arg-Phe-7-amido-4-methylcoumarin, Z-Arg-Val-7-amido-4-methylcoumarin or Z-Arg-Leu-7-amido-4-methylcoumarin as substrate) [Dvorak 2005]; 4.5-5.5 (with Z-Phe-Arg-7-amido-4-methylcoumarin as substrate) [Dvorak 2005]; 5-6.5 (with Z-Arg-Val-7-amido-4-methylcoumarin as substrate) [Dvorak 2005]; 5.5-6.5 (with Z-Arg-Arg-7-amido-4-methylcoumarin as substrate) [Dvorak 2005]
pH range in Trichobilharzia regenti: 4-7 (when myelin basic protein is used as substrate) [Dvorak 2005]
Cloning in Trichobilharzia regenti: expression in Escherichia coli [Dvorak 2005]; expression in Escherichia coli, expressed as zymogen in Pichia pastoris [Dvorak 2005]
Names used in Trichobilharzia regenti: cathepsin B (isoform 1) [Dvorak 2005]; cathepsin B (isoform 2) [Dvorak 2005]; cathepsin B (isoform 3) [Dvorak 2005]; cathepsin B (isoform 4) [Dvorak 2005]; cathepsin B (isoform 5) [Dvorak 2005]; cathepsin B (isoform 6) [Dvorak 2005]; TrCB1.1 [Dvorak 2005]; TrCB1.2 [Dvorak 2005]; TrCB1.3 [Dvorak 2005]; TrCB1.4 [Dvorak 2005]; TrCB1.5 [Dvorak 2005]; TrCB1.6 [Dvorak 2005]

Protein in Cyprinus carpio: carp [Aranishi 1996, Aranishi 1997]; CTSB (Q3V5Y3) [Tan 2006]
Natural substrates and products in Cyprinus carpio: Proteins + H2O -> ? [Aranishi 1996, Aranishi 1997]
Substrates and products in Cyprinus carpio: benzyloxycarbonyl-Arg-Arg-4-methylcoumarin 7-amide + H2O -> benzyloxycarbonyl-Arg-Arg + 7-amino-4-methylcoumarin [Aranishi 1996, Aranishi 1997]; benzyloxycarbonyl-Phe-Arg-4-methylcoumarin-7-amide -> benzyloxycarbonyl-Phe-Arg + 7-amino-4-methylcoumarin [Aranishi 1997]; benzyloxycarbonyl-L-Arg-Arg-7-amido-4-methylcoumarin + H2O -> benzyloxycarbonyl-L-Arg-Arg + 7-amino-4-methylcoumarin [Tan 2006]
Activators (+) in Cyprinus carpio: 2-mercaptoethanol (activates) [Aranishi 1997]; cysteine (activates) [Aranishi 1997]; EDTA (activates) [Aranishi 1997]
Inhibitors (-) in Cyprinus carpio: 5,5'-dithiobis-2-nitrobenzoic acid [Aranishi 1997]; antipain [Aranishi 1997]; Cd2+ [Aranishi 1997]; chymostatin [Aranishi 1997]; Cu2+ [Aranishi 1997]; Hg2+ [Aranishi 1997]; L-3-carboxy-2,3-trans-epoxypropionyl-leucylamido-(4-guanidino)butane (E-64) [Aranishi 1997]; leupeptin [Aranishi 1997]; N-tosyl-lysyl chloromethylketone [Aranishi 1997]; N-tosyl-phenylalanine chloromethylketone [Aranishi 1997]; p-chloromercuribenzoate [Aranishi 1997]; Zn2+ [Aranishi 1997]
KM in Cyprinus carpio: 0.093 mM for benzyloxycarbonyl-Arg-Arg-4-methylcoumaryl-7-amide [Aranishi 1997]; 0.129 mM for benzyloxycarbonyl-Phe-Arg-4-methylcoumaryl-7-amide [Aranishi 1997]
kcat in Cyprinus carpio: 8.97 s-1 for benzyloxycarbonyl-Arg-Arg-4-methylcoumaryl-7-amide [Aranishi 1997]; 34 s-1 for benzyloxycarbonyl-Phe-Arg-4-methylcoumaryl-7-amide [Aranishi 1997]
Specific activity in Cyprinus carpio: 0.204 µmol/min/mg (benzyloxycarbonyl-Arg-Arg-4-methylcoumaryl-7-amide as substrate) [Aranishi 1996]; 0.033 µmol/min/mg (crude extract) [Tan 2006]; 1.43 µmol/min/mg (after 434fold purification, cathepsin B1) [Tan 2006]; 2.56 µmol/min/mg (after 774fold purification, cathepsin B2) [Tan 2006]
Source tissue in Cyprinus carpio: hepatopancreas [Aranishi 1996, Aranishi 1997]; muscle [Tan 2006]
Molecular weight in Cyprinus carpio: 29000-30000 Da (native PAGE) [Aranishi 1996, Aranishi 1997]; 29000-30000 Da (gel filtration) [Aranishi 1997]; 29000 Da (SDS-PAGE) [Tan 2006]
pH optimum in Cyprinus carpio: 6 [Aranishi 1997]
Temperature optimum in Cyprinus carpio: 45 °C [Aranishi 1997]
Temperature range in Cyprinus carpio: 30-55 °C (greater activity than 50% of maximum) [Aranishi 1997]
pH stability in Cyprinus carpio: 5.5-6.5 (stable) [Aranishi 1997]
Purification in Cyprinus carpio: SP-Sepharose Fast Flow column chromatography, Q-Sepharose Fast Flow column chromatography, and Sephacryl S-100 gel filtration [Tan 2006]
Names used in Cyprinus carpio: cathepsin B1 (enzyme variant) [Tan 2006]; cathepsin B2 (enzyme variant) [Tan 2006]

Protein in Naegleria fowleri: X5D761, X5D911 [Lee 2014]
Substrates and products in Naegleria fowleri: Albumin + H2O -> ? [Lee 2014]; benzyloxycarbonyl-L-leucyl-L-arginine-4-methylcoumaryl-7-amide + H2O -> ? [Lee 2014]; benzyloxycarbonyl-L-phenylalaninyl-L-arginine 4-methylcoumaryl-7-amide + H2O -> ? [Lee 2014]; Collagen + H2O -> ? [Lee 2014]; Fibronectin + H2O -> ? [Lee 2014]; Hemoglobin + H2O -> ? [Lee 2014]; IgA + H2O -> ? [Lee 2014]; IgG + H2O -> ? [Lee 2014]
Inhibitors (-) in Naegleria fowleri: E-64 [Lee 2014]; E-64d [Lee 2014]; IAA [Lee 2014]
KM in Naegleria fowleri: 0.0287 mM for benzyloxycarbonyl-L-leucyl-L-arginine-4-methylcoumaryl-7-amide (pH 4.5,37°C) [Lee 2014]; 0.0358 mM for benzyloxycarbonyl-L-phenylalaninyl-L-arginine 4-methylcoumaryl-7-amide (pH 4.5,37°C) [Lee 2014]; 0.0608 mM for benzyloxycarbonyl-L-leucyl-L-arginine-4-methylcoumaryl-7-amide (pH 4.5,37°C) [Lee 2014]; 0.0656 mM for benzyloxycarbonyl-L-phenylalaninyl-L-arginine 4-methylcoumaryl-7-amide (pH 4.5,37°C) [Lee 2014]
kcat in Naegleria fowleri: 0.318 s-1 for benzyloxycarbonyl-L-phenylalaninyl-L-arginine 4-methylcoumaryl-7-amide (pH 4.5,37°C) [Lee 2014]; 0.327 s-1 for benzyloxycarbonyl-L-leucyl-L-arginine-4-methylcoumaryl-7-amide (pH 4.5,37°C) [Lee 2014]; 0.476 s-1 for benzyloxycarbonyl-L-phenylalaninyl-L-arginine 4-methylcoumaryl-7-amide (pH 4.5,37°C) [Lee 2014]; 0.512 s-1 for benzyloxycarbonyl-L-leucyl-L-arginine-4-methylcoumaryl-7-amide (pH 4.5,37°C) [Lee 2014]
kcat/KM in Naegleria fowleri: 4.82 mM-1 s-1 for benzyloxycarbonyl-L-phenylalaninyl-L-arginine 4-methylcoumaryl-7-amide (pH 4.5,37°C) [Lee 2014]; 5.38 mM-1 s-1 for benzyloxycarbonyl-L-leucyl-L-arginine-4-methylcoumaryl-7-amide (pH 4.5,37°C) [Lee 2014]; 13.31 mM-1 s-1 for benzyloxycarbonyl-L-phenylalaninyl-L-arginine 4-methylcoumaryl-7-amide (pH 4.5,37°C) [Lee 2014]; 17.86 mM-1 s-1 for benzyloxycarbonyl-L-leucyl-L-arginine-4-methylcoumaryl-7-amide (pH 4.5,37°C) [Lee 2014]
Expression in Naegleria fowleri: up-regulated (expression is detected in the trophozoite stage but not in the cyst stage) [Lee 2014]
Source tissue in Naegleria fowleri: expression is detected in the trophozoite stage but not in the cyst stage [Lee 2014]
Molecular weight in Naegleria fowleri: 34000 Da (calculated from cDNA) [Lee 2014]; 38400 Da (calculated from cDNA) [Lee 2014]
pH optimum in Naegleria fowleri: 4.5 [Lee 2014]
pH range in Naegleria fowleri: 4.5-6.5 [Lee 2014]
pH stability in Naegleria fowleri: 4-8 [Lee 2014]; 4-7 [Lee 2014]
Cloning in Naegleria fowleri: expressed as a His-tagged fusion protein in Escherichia coli [Lee 2014]
Purification in Naegleria fowleri: using affinity chromatography [Lee 2014]
Names used in Naegleria fowleri: cathepsin B [Lee 2014]; nfcpb [Lee 2014]; nfcpb-L [Lee 2014]

Protein in Nicotiana benthamiana: CathB (Q1HER6) [Gilroy 2007, Niemer 2016]
Substrates and products in Nicotiana benthamiana: N-benzyloxycarbonyl-L-Arg-Arg-7-amido-4-methylcoumarin + H2O -> N-benzyloxycarbonyl-L-Arg-Arg + 7-amino-4-methylcoumarin [Gilroy 2007]; Abz-FRF(NO2)A + H2O -> ? [Niemer 2016]; Abz-GIVRAK-Dnp + H2O -> ? [Niemer 2016]; benzyloxycarbonyl-Arg-Arg-7-amido-4-methylcoumarin + H2O -> benzyloxycarbonyl-Arg-Arg + 7-amino-4-methylcoumarin [Niemer 2016]; benzyloxycarbonyl-Phe-Arg-7-amido-4-methylcoumarin + H2O -> benzyloxycarbonyl-Phe-Arg + 7-amino-4-methylcoumarin [Niemer 2016]; human anti-HIV-1 antibody + H2O -> ? (NbCathB is far more efficient than aleurain-like protease in processing the human anti-HIV-1 antibody 2F5 into fragments) [Niemer 2016]
Inhibitors (-) in Nicotiana benthamiana: acetyl-LVK-CHO [Gilroy 2007]; benzyloxycarbonyl-FA-fmk [Gilroy 2007]; benzyloxycarbonyl-FGNHO-Bz [Gilroy 2007]; CA-074-Me [Gilroy 2007]; DCG-04 [Gilroy 2007]; E-64 [Gilroy 2007]
KM in Nicotiana benthamiana: 0.0008 mM for Abz-GIVRAK-Dnp (37°C, pH 4.5) [Niemer 2016]; 0.0014 mM for Abz-FRF(NO2)A (37°C, pH 4.5) [Niemer 2016]; 0.048 mM for benzyloxycarbonyl-Phe-Arg-7-amido-4-methylcoumarin (37°C, pH 4.5) [Niemer 2016]; 0.099 mM for benzyloxycarbonyl-Arg-Arg-7-amido-4-methylcoumarin (37°C, pH 4.5) [Niemer 2016]
kcat in Nicotiana benthamiana: 0.1 s-1 for Abz-GIVRAK-Dnp (37°C, pH 4.5) [Niemer 2016]; 2.9 s-1 for Abz-FRF(NO2)A (37°C, pH 4.5) [Niemer 2016]; 4.7 s-1 for benzyloxycarbonyl-Phe-Arg-7-amido-4-methylcoumarin (37°C, pH 4.5) [Niemer 2016]; 11 s-1 for benzyloxycarbonyl-Arg-Arg-7-amido-4-methylcoumarin (37°C, pH 4.5) [Niemer 2016]
kcat/KM in Nicotiana benthamiana: 98 mM-1 s-1 for benzyloxycarbonyl-Phe-Arg-7-amido-4-methylcoumarin (37°C, pH 4.5) [Niemer 2016]; 111 mM-1 s-1 for benzyloxycarbonyl-Arg-Arg-7-amido-4-methylcoumarin (37°C, pH 4.5) [Niemer 2016]; 116 mM-1 s-1 for Abz-GIVRAK-Dnp (37°C, pH 4.5) [Niemer 2016]; 2037 mM-1 s-1 for Abz-FRF(NO2)A (37°C, pH 4.5) [Niemer 2016]
Localisation in Nicotiana benthamiana: apoplast [Gilroy 2007]
Source tissue in Nicotiana benthamiana: leaf [Gilroy 2007]
Post-translational modification in Nicotiana benthamiana: proteolytic modification (the theoretical molecular mass of pro-NbCathB is 36700 Da, whereas that of the mature protease is 28600 Da) [Niemer 2016]
Molecular weight in Nicotiana benthamiana: 30000 Da (SDS-PAGE) [Gilroy 2007]
pH optimum in Nicotiana benthamiana: 4.5 (assay at) [Niemer 2016]
Temperature optimum in Nicotiana benthamiana: 37 °C (assay at) [Niemer 2016]
Cloning in Nicotiana benthamiana: heterologous expression of NbCathB in insect cells [Niemer 2016]
Application in Nicotiana benthamiana: pharmacology (Nicotiana benthamiana has recently emerged as a versatile expression platform for the rapid generation of recombinant biopharmaceuticals, but product yield and quality frequently suffer from unintended proteolysis. Targeted downregulation of cathepsin B can improve the performance of this plant-based expression platform) [Niemer 2016]
Names used in Nicotiana benthamiana: CathB [Gilroy 2007]; NbCathB [Niemer 2016]

References:
[Maciewicz 1988] Maciewicz, R.A.; Etherington, D.J. A comparison of four cathepsins (B, L, N and S) with collagenolytic activity from rabbit spleen (1988), Biochem. J., 256, 433-440.
[Okitani 1988] Okitani, A.; Matsuishi, M.; Matsumoto, T.; Kamoshida, E.; Sato, M.; Matsukura, U.; Watanabe, M.; Kato, H.; Fujimaki, M. Purification and some properties of cathepsin B from rabbit skeletal muscle (1988), Eur. J. Biochem., 171, 377-381.
[Aranishi 1996] Aranishi, F.; Hara, K.; Osatomi, K.; Ishihara, T. Purification and immunological properties of cathepsin B in carp Cyprinus carpio (1996), Comp. Biochem. Physiol. B, 114, 371-376.
[Aranishi 1997] Aranishi, F.; Hara, K.; Osatomi, K.; Ishihara, T. Purification and characterization of cathepsin B from hepatopancreas of carp Cyprinus carpio (1997), Comp. Biochem. Physiol. B, 117, 579-587.
[Fazili 1986] Fazili, K.M.; Qasim, M.A. Purification and some properties of buffalo liver cathepsin B (1986), J. Biochem., 100, 293-299.
[Erikson-Viitanen 1985] Erikson-Viitanen, S.; Balestreri, E.; McDermott, M.J.; Horecker, B.L.; Melloni, E.; Pontremoli, S. Purification and properties of rabbit liver cathepsin M and cathepsin B (1985), Arch. Biochem. Biophys., 243, 46-61.
[Ogino 1974] Ogino, K.; Nakashima, K. Purification of rabbit liver cathepsin B1 (1974), J. Biochem., 75, 723-730.
[Ahmad 1989] Ahmad, S.; Agarwal, S.K.; Khan, M.Y. Purification and some properties of bufffalo spleen cathepsin B (1989), J. Biosci., 14, 261-268.
[Ahmad 1990] Ahmad, S.; Khan, M.Y. Further characterization of buffalo spleen cathepsin B (1990), Biochem. Int., 22, 951-958.
[Lamsal 1997] Lamsal, M.; Agarwal, S.K.; Choudhury, S.D.; Khan, M.Y. Purification and tissue/species dependence of the specificity of buffalo kidney cathepsin B (1997), Indian J. Biochem. Biophys., 34, 461-469.
[Salahuddin 1996] Salahuddin, A.; Siddiqui, F.A.; Salahuddin, P. Isolation, purification and properties of cathepsin B from buffalo liver (1996), Indian J. Biochem. Biophys., 33, 292-297.
[Matsuishi 2003] Matsuishi, M.; Okitani, A. Purification and properties of cysteine proteinase inhibitors from rabbit skeletal muscle (2003), Comp. Biochem. Physiol. B, 136B, 309-316.
[Dvorak 2005] Dvorak, J.; Delcroix, M.; Rossi, A.; Vopalensky, V.; Pospisek, M.; Sedinova, M.; Mikes, L.; Sajid, M.; Sali, A.; McKerrow, J.H.; Horak, P.; Caffrey, C.R. Multiple cathepsin B isoforms in schistosomula of Trichobilharzia regenti: identification, characterisation and putative role in migration and nutrition (2005), Int. J. Parasitol., 35, 895-910.
[Tan 2006] Tan, Y.; Osatomi, K.; Nozaki, Y.; Ishihara, T.; Hara, K. Occurrence of two distinct molecular species of cathepsin B in carp Cyprinus carpio (2006), Fish. Sci., 72, 185-194.
[Gilroy 2007] Gilroy, E.M.; Hein, I.; van der Hoorn, R.; Boevink, P.C.; Venter, E.; McLellan, H.; Kaffarnik, F.; Hrubikova, K.; Shaw, J.; Holeva, M.; Lopez, E.C.; Borras-Hidalgo, O.; Pritchard, L.; Loake, G.J.; Lacomme, C.; Birch, P.R. Involvement of cathepsin B in the plant disease resistance hypersensitive response (2007), Plant J., 52, 1-13.
[Sun 2011] Sun, L.; Zhu, B.; Wu, H.; Yu, L.; Zhou, D.; Dong, X.; Yang, J.; Li, D.; Ye, W.; Murata, Y. Purification and characterization of cathepsin B from the gut of the sea cucumber (Stichopus japonicas) (2011), Food Sci. Biotechnol., 20, 919-925.
[Lee 2014] Lee, J.; Kim, J.H.; Sohn, H.J.; Yang, H.J.; Na, B.K.; Chwae, Y.J.; Park, S.; Kim, K.; Shin, H.J. Novel cathepsin B and cathepsin B-like cysteine protease of Naegleria fowleri excretory-secretory proteins and their biochemical properties (2014), Parasitol. Res., 113, 2765-2776.
[Chen 2014] Chen, W.; Wang, X.; Lv, X.; Tian, Y.; Xu, Y.; Mao, Q.; Shang, M.; Li, X.; Huang, Y.; Yu, X. Characterization of the secreted cathepsin B cysteine proteases family of the carcinogenic liver fluke Clonorchis sinensis (2014), Parasitol. Res., 113, 3409-3418.
[Niemer 2016] Niemer, M.; Mehofer, U.; Verdianz, M.; Porodko, A.; Schaehs, P.; Kracher, D.; Lenarcic, B.; Novinec, M.; Mach, L. Nicotiana benthamiana cathepsin B displays distinct enzymatic features which differ from its human relative and aleurain-like protease (2016), Biochimie, 122, 119-125 .
[Chen 2017] Chen, H.; Lv, M.; Lv, Z.; Li, C.; Xu, W.; Zhang, W.; Zhao, X.; Duan, X.; Jin, C. Molecular cloning and functional characterization of cathepsin B from the sea cucumber Apostichopus japonicus (2017), Fish Shellfish Immunol., 60, 447-457 .
[Chen 2015] Chen, W.; Ning, D.; Wang, X.; Chen, T.; Lv, X.; Sun, J.; Wu, D.; Huang, Y.; Xu, J.; Yu, X. Identification and characterization of Clonorchis sinensis cathepsin B proteases in the pathogenesis of clonorchiasis (2015), Parasit. Vectors, 8, 647 .